Organism: Homo sapiens

Subunits
Serine/threonine-protein kinase mTOR (MTOR, UniProt P42345), EC 2.7.11.1. Kinase subunit of both mTORC1 and mTORC2, which regulate cell growth and survival in response to nutrient and hormonal signals. mTORC1 is activated in response to growth factors or amino-acids. Amino-acid-signaling to mTORC1 is mediated by Rag GTPases, which cause amino-acid-induced relocalization of mTOR within the endomembrane system. Growth factor-stimulated mTORC1 activation involves AKT1-mediated phosphorylation of TSC1-TSC2, which leads to the activation of the RHEB GTPase that potently activates the protein kinase activity of mTORC1. Activated mTORC1 up-regulates protein synthesis by phosphorylating key regulators of mRNA translation and ribosome synthesis. mTORC1 phosphorylates EIF4EBP1 and releases it from inhibiting the elongation initiation factor 4E (eiF4E). mTORC1 phosphorylates and activates S6K1 at 'Thr-421', which then promotes protein synthesis by phosphorylating PDCD4 and targeting it for degradation. mTORC2 is also activated by growth factors, but seems to be nutrient- insensitive. mTORC2 seems to function upstream of Rho GTPases to regulate the actin cytoskeleton, probably by activating one or more Rho-type guanine nucleotide exchange factors. mTORC2 promotes the serum-induced formation of stress-fibers or F-actin. mTORC2 plays a critical role in AKT1 'Ser-473' phosphorylation, which may facilitate the phosphorylation of the activation loop of AKT1 on 'Thr-308' by PDK1 which is a prerequisite for full activation. mTORC2 regulates the phosphorylation of SGK1 at 'Ser-422'. mTORC2 also modulates the phosphorylation of PRKCA on 'Ser-657'
Target of rapamycin complex subunit LST8 (MLST8, UniProt Q9BVC4). Subunit of both mTORC1 and mTORC2, which regulates cell growth and survival in response to nutrient and hormonal signals. mTORC1 is activated in response to growth factors or amino acids. Growth factor-stimulated mTORC1 activation involves a AKT1-mediated phosphorylation of TSC1-TSC2, which leads to the activation of the RHEB GTPase that potently activates the protein kinase activity of mTORC1. Amino acid-signaling to mTORC1 requires its relocalization to the lysosomes mediated by the Ragulator complex and the Rag GTPases. Activated mTORC1 up-regulates protein synthesis by phosphorylating key regulators of mRNA translation and ribosome synthesis. mTORC1 phosphorylates EIF4EBP1 and releases it from inhibiting the elongation initiation factor 4E (eiF4E). mTORC1 phosphorylates and activates S6K1 at 'Thr-389', which then promotes protein synthesis by phosphorylating PDCD4 and targeting it for degradation. Within mTORC1, LST8 interacts directly with MTOR and enhances its kinase activity. In nutrient-poor conditions, stabilizes the MTOR-RPTOR interaction and favors RPTOR-mediated inhibition of MTOR activity. mTORC2 is also activated by growth factors, but seems to be nutrient-insensitive. mTORC2 seems to function upstream of Rho GTPases to regulate the actin cytoskeleton, probably by activating one or more Rho-type guanine nucleotide exchange factors. mTORC2 promotes the serum-induced formation of stress-fibers or F-actin. mTORC2 plays a critical role in AKT1 'Ser-473' phosphorylation, which may facilitate the phosphorylation of the activation loop of AKT1 on 'Thr-308' by PDK1 which is a prerequisite for full activation. mTORC2 regulates the phosphorylation of SGK1 at 'Ser-422'. mTORC2 also modulates the phosphorylation of PRKCA on 'Ser-657'.
Regulatory-associated protein of mTOR (RPTOR, UniProt Q8N122). Involved in the control of the mammalian target of rapamycin complex 1 (mTORC1) activity which regulates cell growth and survival, and autophagy in response to nutrient and hormonal signals; functions as a scaffold for recruiting mTORC1 substrates. mTORC1 is activated in response to growth factors or amino acids. Growth factor-stimulated mTORC1 activation involves a AKT1-mediated phosphorylation of TSC1-TSC2, which leads to the activation of the RHEB GTPase that potently activates the protein kinase activity of mTORC1. Amino acid-signaling to mTORC1 requires its relocalization to the lysosomes mediated by the Ragulator complex and the Rag GTPases. Activated mTORC1 up-regulates protein synthesis by phosphorylating key regulators of mRNA translation and ribosome synthesis. mTORC1 phosphorylates EIF4EBP1 and releases it from inhibiting the elongation initiation factor 4E (eiF4E). mTORC1 phosphorylates and activates S6K1 at 'Thr-389', which then promotes protein synthesis by phosphorylating PDCD4 and targeting it for degradation. Involved in ciliogenesis.

Enzyme or complex: mTORC1 complex (mTOR/FRAP1, LST8, RAPTOR)